Ammonia
Anabas testudineus, Comparative Toxicogenomics Database, MeSH D000641

Ammonia results in decreased expression of mRNA:
- AQP1A.1 (PMID 23593418)

Interactions in context:
- AQP1A.1 protein results in increased secretion of Ammonia (PMID 23593418)
